# transcriptional regulator protein PcrR (pcrR, PA1704)

Organism: Pseudomonas aeruginosa PAO1
Location: Unknown
General function: regulation of transcription, DNA-templated, cellular response to calcium ion

## Gene Ontology
Process: regulation of transcription, DNA-templated; cellular response to calcium ion